Conceptual organization of mito-checkpoint response
p53 regulates mtDNA copy number and mitocheckpoint pathway. Mariola Kulawiec, et al. J Carcinog. 2009;8:8. PMC2687143, F6

Conceptual organization of mito-checkpoint response. Mitochondrial damage is recognized by sensor protein(s). The signal is mediated by mediator(s) (such as ROS, ATP) and transduced by transducer(s). The transducers regulate effectors (such as p53). Together, mito-checkpoint helps to maintain the mitochondrial integrity of cell
